Caption: The dashboard of the Urban Population Health Observatory displays a physician user interested in obesity prevalence in her patient’s neighborhood with an overview of analysis results (A), explanations displayed when user hovers over a particular pathway (B), knowledge displayed when user hovers over a particular node (C), and summary of recommendations and knowledge (D). ACESO: adverse childhood experiences ontology; GISO: geographical information system ontology; DO: disease ontology; HIO: health indicators ontology.
Paper: An Urban Population Health Observatory for Disease Causal Pathway Analysis and Decision Support: Underlying Explainable Artificial Intelligence Model. Whitney S Brakefield, et al. JMIR Form Res. 2022 Jul;6(7):e36055. PMC9350817, F5
Pathway figure: An Urban Population Health Observatory for Disease Causal Pathway Analysis and Decision Support: Underlying Explainable Artificial Intelligence Model
